Relations of Homo sapiens MIR548A3 in Comparative Toxicogenomics Database, through Pathway Commons

MIR548A3 is affected by Silver [PMID 24974767]; chromium(6+) [PMID 35101437]; sodium arsenite [PMID 34032870].